RHEA:50528: N-terminal methionine N(alpha)-acetyltransferase NatC

Enzyme classification: EC 2.3.1.256, N-terminal methionine N(alpha)-acetyltransferase NatC; EC 2.3.1.258, N-terminal methionine N(alpha)-acetyltransferase NatE
Equation: N-terminal L-methionyl-L-phenylalanyl-[protein] + acetyl-CoA = N-terminal N(alpha)-acetyl-L-methionyl-L-phenylalanyl-[protein] + CoA + H(+)
Left side:
- N-terminal L-methionyl-L-phenylalanyl-[protein]: GENERIC:12715; reactive part N-terminal L-methionyl-L-phenylalanine residue (CHEBI:133383)
- acetyl-CoA [acetyl-CoA(4−)]: CHEBI:57288; formula C23H34N7O17P3S, charge -4; SMILES CC(=O)SCCNC(=O)CCNC(=O)[C@H](O)C(C)(C)COP(=O)([O-])OP(=O)([O-])OC[C@H]1O[C@@H](n2cnc3c(N)ncnc32)[C@H](O)[C@@H]1OP(=O)([O-])[O-]
Right side:
- N-terminal N(alpha)-acetyl-L-methionyl-L-phenylalanyl-[protein]: GENERIC:12716; reactive part N-terminal N(alpha)-acetyl-L-methionyl-L-phenylalanine residue (CHEBI:133382)
- CoA [coenzyme A(4−)]: CHEBI:57287; formula C21H32N7O16P3S, charge -4; SMILES CC(C)(COP(=O)([O-])OP(=O)([O-])OC[C@H]1O[C@@H](n2cnc3c(N)ncnc32)[C@H](O)[C@@H]1OP(=O)([O-])[O-])[C@@H](O)C(=O)NCCC(=O)NCCS
- H(+) [hydron]: CHEBI:15378; formula H, charge 1; SMILES [H+]
Reaction SMILES (left to right): *C(=O)[C@H](CC1=CC=CC=C1)NC(=O)[C@@H]([NH3+])CCSC.CC(=O)SCCNC(=O)CCNC(=O)[C@H](O)C(C)(C)COP(=O)([O-])OP(=O)([O-])OC[C@H]1O[C@@H](N2C=NC3=C2N=CN=C3N)[C@H](O)[C@@H]1OP(=O)([O-])[O-]>>*C(=O)[C@H](CC1=CC=CC=C1)NC(=O)[C@H](CCSC)NC(C)=O.CC(C)(COP(=O)([O-])OP(=O)([O-])OC[C@H]1O[C@@H](N2C=NC3=C2N=CN=C3N)[C@H](O)[C@@H]1OP(=O)([O-])[O-])[C@@H](O)C(=O)NCCC(=O)NCCS.[H+]
Status: approved, chemically balanced.
Gene Ontology function: GO:0120518 protein N-terminal-methionine acetyltransferase activity
Cross-references: MetaCyc RXN-17856
Specific form of: N-terminal L-methionyl-[protein] + acetyl-CoA = N-terminal N(alpha)-acetyl-L-methionyl-[protein] + CoA + H(+) (RHEA:75239)

Enzymes curated in Swiss-Prot (17 proteins, 12 organisms):
- Homo sapiens (Human): NAA30, N-alpha-acetyltransferase 30 (Q147X3; experimental; PMID:19398576, PMID:37891180); NAA50, N-alpha-acetyltransferase 50 (Q9GZZ1; experimental; PMID:19744929, PMID:21900231, PMID:22311970, PMID:27484799)
- Mycobacterium tuberculosis (strain ATCC 25618 / H37Rv): rimI, N-alpha-acetyltransferase RimI (I6YG32; experimental; PMID:27353550)
- Saccharomyces cerevisiae (strain ATCC 204508 / S288c) (Baker's yeast): MAK3, N-alpha-acetyltransferase 30 (Q03503; by similarity); NAT5, N-alpha-acetyltransferase NAT5 (Q08689; experimental; PMID:25886145)
- Arabidopsis thaliana (Mouse-ear cress): MAK3, N-alpha-acetyltransferase MAK3 (O80438; curator inference; PMID:12897255)
- Bos taurus (Bovine): NAA50, N-alpha-acetyltransferase 50 (Q0IIJ0; by similarity)
- Danio rerio (Zebrafish) (Brachydanio rerio): naa50, N-alpha-acetyltransferase 50 (Q6DBY2; by similarity)
- Drosophila melanogaster (Fruit fly): Naa30A, N-alpha-acetyltransferase 30A (Q95RC0; by similarity); san, Probable N-acetyltransferase san (Q9NHD5; by similarity)
- Mus musculus (Mouse): Naa50, N-alpha-acetyltransferase 50 (Q6PGB6; by similarity); Naa30, N-alpha-acetyltransferase 30 (Q8CES0; by similarity)
- Pongo abelii (Sumatran orangutan) (Pongo pygmaeus abelii): NAA50, N-alpha-acetyltransferase 50 (Q5RF28; by similarity)
- Schizosaccharomyces pombe (strain 972 / ATCC 24843) (Fission yeast): naa30, N-alpha-acetyltransferase 30 (O74311; by similarity)
- Xenopus laevis (African clawed frog): naa30, N-alpha-acetyltransferase 30 (Q0IHH1; by similarity); naa50, N-alpha-acetyltransferase 50 (Q6GP53; by similarity)
- Xenopus tropicalis (Western clawed frog) (Silurana tropicalis): naa50, N-alpha-acetyltransferase 50 (Q5XGA9; by similarity)

Literature: PMID:12897255, PMID:11274203, PMID:12890471, PMID:19398576, PMID:16484612, PMID:27353550
